Organism: Rhodoferax ferrireducens DSM 15236
Source: RegPrecise 3
Regulator type: Transcription factor
Regulation mode: repressor (activator)
Size: 10 genes in 2 operons
Method: comparative genomics reconstruction; positions are relative to the first gene's start codon

Regulated operons:
Operon fdoX-fdoG-fdoH-fdoY-fdoI-fdoZ-fdhD
  Site: CTATGCAAATAGTTGCATAA at -41 (score 6.1)
  fdoX (Rfer_3262): Putative subunit of formate dehydrogenase
  fdoG (Rfer_3261): Formate dehydrogenase-O, major subunit (EC 1.2.1.2)
  fdoH (Rfer_3260): Formate dehydrogenase-O, iron-sulfur subunit (EC 1.2.1.2)
  fdoY (Rfer_3259): Putative subunit of formate dehydrogenase
  fdoI (Rfer_3258): Formate dehydrogenase-O, gamma subunit (EC 1.2.1.2)
  fdoZ (Rfer_3257): Putative subunit of formate dehydrogenase
  fdhD (Rfer_3256): Formate dehydrogenase chain D (EC 1.2.1.2)
Operon tupA-tupC-tupB
  Site: CTATGCACGGTGGTTCATAT at -58 (score 5.2)
  tupA (Rfer_2869): Tungstate ABC-type transporter, permease protein
  tupC (Rfer_2868): Tungstate ABC-type transporter, ATP-binding protein
  tupB (Rfer_2867): Tungstate ABC-type transporter, substrate-binding protein

Regulon: ModE3 regulon
Biological process: Tungsten homeostasis
Effector: Tungsten
Regulator family: ModE
Regulator locus tag: Rfer_2870
Regulog: ModE3 - Comamonadaceae
